Paip2b (MGI:MGI:2386865)
Organism: Mus musculus
Type: Gene Ontology causal activity model

Annotated activities:
- Paip2b has mRNA regulatory element binding translation repressor activity [sequence orthology: PMID 16804161]
- Paip2b acts causally upstream of or within negative regulation of translation [sequence orthology: PMID 16804161]
- Paip2b has poly(A) binding [sequence orthology: PMID 16804161]